LTF4 (cpd03878) in ModelSEED biochemistry

formula C28H42N2O8S, charge -2, mass 566.0; SMILES CCCCC/C=C\C/C=C\C=C\C=C\[C@@H](SC[C@H](NC(=O)CC[C@H]([NH3+])C(=O)[O-])C(=O)[O-])[C@@H](O)CCCC(=O)[O-]; InChIKey PYSODLWHFWCFLV-VJBFNVCUSA-L

Synonyms: (5S,6R,7E,9E,11Z,14Z)-6-{[(2R)-2-{[(4S)-4-azaniumyl-4-carboxylatobutanoyl]amino}-2-carboxylatoethyl]sulfanyl}-5-hydroxyicosa-7,9,11,14-tetraenoate; LTF4(2-); Leukotriene F4; leukotriene F4

KEGG C06462; MetaCyc CPD-25484; ChEBI 133618; BiGG leuktrF4

Formed in:
- L-Glutamate + LTE4 <=> H2O + LTF4 (rxn03523, EC 2.3.2.-)
- H2O + Leukotriene C4 <=> Glycine + LTF4 (rxn53009)